Nitrogen metabolism in Pyropia yezoensis (Susabi-nori) (Porphyra yezoensis)

Class: Energy metabolism

Member: Ferredoxin-dependent glutamate synthase, gene gltB, UniProt Q1XDB2, EC 1.4.7.1
  2 oxidized [2Fe-2S]-[ferredoxin] + 2 L-glutamate = L-glutamine + 2 reduced [2Fe-2S]-[ferredoxin] + 2-oxoglutarate + 2 H(+) [RHEA:12128]
  Cofactors: [3Fe-4S] cluster, FAD, FMN
  Location: Plastid, chloroplast stroma
